Reaction: 2 H2O + 2-Amino-5-oxocyclohex-1-enecarbonyl-CoA <-> Coenzyme A + CO2 + NH3 + 1,4-Cyclohexanedione (SABIO-RK)
Pathways: Aminobenzoate degradation; Microbial metabolism in diverse environments
KEGG Reaction: R05546